Aromatic oxo acid (cpd00716) in ModelSEED biochemistry

formula C3H2O3R, charge -1, mass 75.0; SMILES *CC(=O)C(=O)[O-]

KEGG C00972

Formed in:
- 2-Oxoglutarate + Aromatic amino acid <=> L-Glutamate + Aromatic oxo acid (rxn02236, EC 2.6.1.57)
- Glyoxalate + Aromatic amino acid <=> Glycine + Aromatic oxo acid (rxn02237, EC 2.6.1.60)